MNXR187342: reaction in the MetaNetX namespace

Reaction: D-glucuronate = keto-D-fructuronate
Mass and charge balanced.
Compounds:
- D-glucuronate (MNXM1105765; chebi:58720), C6H9O7, charge -1, SMILES O=C([O-])[C@H]1OC(O)[C@H](O)[C@@H](O)[C@@H]1O
- keto-D-fructuronate (MNXM731184; chebi:59881), C6H9O7, charge -1, SMILES O=C([O-])[C@@H](O)[C@@H](O)[C@H](O)C(=O)CO

The same reaction in each source database:
- ModelSEED rxn47234: Glucuronate = FRUCTURONATE
